Organism: Homo sapiens
Source: DisGeNet, disease

Members (4):
PRPH2, RDH5, RHO, RLBP1

Category: Fundus Albipunctatus